Proposed evolutionary model for Archaea and Bacteria differentiation
Biosynthesis of archaeal membrane ether lipids. Samta Jain, et al. Front Microbiol. 2014;5:641. PMC4244643, F6

Proposed evolutionary model for Archaea and Bacteria differentiation. The existence of a cenancestor (LUCA) embordered by a mixed membrane is one of the main theories of organism’s evolution. This primordial organism would be characterized by the presence of heterogeneous enzymes involved in the synthesis of archaeal and bacterial lipids. Enzyme separation occurred by environmental pressures leading to the differentiation of bacteria with a phospholipid biosynthetic pathway () and archaea with ether-lipid biosynthesis. DH, dehydrogenase; MVA, mevalonate pathway; aMVA, alternate mevalonate pathway; FAS, fatty acid synthesis pathway; PT, prenyltransferases; AT, acyltransferases; ‘a’ used as prefix for PT and AT, ancestral; CDP-AD, CDP-alcohol phosphatidyltransferase family of enzymes.
